Holo-malonate-decarboxylases (cpd27259) in ModelSEED biochemistry

formula C29H45N8O21P3R2S, charge -2; SMILES *[NH2+][C@@H](COP(=O)([O-])OC[C@H]1O[C@H](O[C@@H]2[C@H](O)[C@@H](COP(=O)([O-])OP(=O)([O-])OCC(C)(C)[C@@H](O)C(=O)NCCC(=O)NCCS)O[C@H]2n2cnc3c(N)ncnc32)[C@H](O)[C@@H]1O)C(*)=O

Synonyms: [a holo malonate decarboxylase acyl-carrier-protein]; a malonate decarboxylase (thiol form)

MetaCyc Holo-malonate-decarboxylases

Formed in:
- 2'-(5''-triphosphoribosyl)-3'-dephospho-CoA + apo-malonate-decarboxylases <=> PPi + Holo-malonate-decarboxylases (rxn25372, EC 2.7.7.66)
Consumed in:
- Malonyl-CoA + Holo-malonate-decarboxylases <=> CoA + Malonate-Decarboxylases-Malonyl-Form (rxn45571)
- ATP + Acetate + Holo-malonate-decarboxylases <=> PPi + AMP + Malonate-Decarboxylases-Acetyl-Form (rxn45773, EC 6.2.1.35)